MNXR119922: cytoglobosin D oxidase

Reaction: chaetoglobosin J (MNXM103680) + an oxidized flavin (MNXM729100) + 2 H2O (WATER) = cytoglobosin D (MNXM1100892) + a reduced flavin (MNXM728238) + O2 (MNXM735438)
Not balanced or not checked.
Compounds:
- chaetoglobosin J (MNXM103680; chebi:68735), C32H36N2O4, charge 0, SMILES CC1=C[C@@H]2/C=C/C[C@H](C)/C=C(\C)[C@@H](O)C(=O)/C=C/C(=O)[C@]23C(=O)N[C@@H](CC2=CNC4=CC=CC=C24)[C@@H]3[C@@H]1C
- an oxidized flavin (MNXM729100; chebi:60531), C12H8N4O2*, charge -1, SMILES [*]N1C2=CC(C)=C(C)C=C2N=C2C(=O)[N-]C(=O)N=C21
- H2O (WATER; mnx:WATER), H2O, charge 0, SMILES [H]O[H]
- cytoglobosin D (MNXM1100892; metacycM:CPD-17429), C32H38N2O4, charge 0, SMILES CC1=C[C@@H]2/C=C/C[C@H](C)/C=C(\C)[C@@H](O)[C@@H](O)/C=C/C(=O)[C@]23C(=O)N[C@@H](CC2=CNC4=CC=CC=C24)[C@@H]3[C@@H]1C
- a reduced flavin (MNXM728238; chebi:62787), C12H11N4O2*, charge 0, SMILES [*]N1C2=CC(C)=C(C)C=C2NC2=C1NC(=O)NC2=O
- O2 (MNXM735438; chebi:15379), O2, charge 0, SMILES O=O
EC numbers: 1.14.19

The same reaction in each source database:
- MetaCyc RXN-16183 (cytoglobosin D oxidase): cytoglobosin D + a reduced [NADPH-hemoprotein reductase] + dioxygen => chaetoglobosin J + an oxidized [NADPH-hemoprotein reductase] + 2 H2O
